anthranilic acid
Homo sapiens, Comparative Toxicogenomics Database, MeSH C031385

Anthranilic acid results in increased expression of mRNA:
- AKR1B10 (PMID 26198647)

Anthranilic acid analog results in decreased activity of protein:
- AKR1C1 (PMID 19007763)

Anthranilic acid results in decreased activity of protein:
- MAP2K1 (PMID 18393446)

Interactions in context:
- anthranilic acid analog inhibits the reaction [[IL12A protein binds to IL12B protein] which results in increased secretion of IFNG protein] (PMID 15799959)
- anthranilic acid analog inhibits the reaction [IL18 protein results in increased secretion of IFNG protein] (PMID 15799959)
- [oxovanadium IV binds to anthranilic acid analog] which results in decreased activity of PTPN1 protein (PMID 22864521)
- [oxovanadium IV binds to anthranilic acid analog] which results in decreased activity of PTPN11 protein (PMID 22864521)
- [oxovanadium IV binds to anthranilic acid analog] which results in decreased activity of PTPN2 protein (PMID 22864521)
- [oxovanadium IV binds to anthranilic acid analog] which results in decreased activity of PTPN6 protein (PMID 22864521)
- [oxovanadium IV binds to anthranilic acid analog] which results in decreased activity of PTPN9 protein (PMID 22864521)

Effects on cell and tissue processes:
- [Uranium affects anthranilate metabolic process] which results in decreased abundance of anthranilic acid, in Kidney Tubules, Proximal, Epithelial Cells, Cell Line (PMID 35525329)
